nevadensin biosynthesis

Organism: Arabidopsis thaliana
Source: AraCyc PMN 17

Identifier: PWY-7298
Pathway class: Flavone Biosynthesis
References: PMID 21880658, 21732240, 23184958, 25139498, 25378691, 23747095

Summary:
General Background Nevadensin is a lipophilic methylated flavonoid found in sweet basil (Ocimum basilicum). Flavonoids are found throughout the plant kingdom where they play diverse and important physiological roles [PMID 21880658]. Many of these structurally diverse compounds also have an impact on human health and the enzymes involved in their production are attractive candidates for metabolic engineering [PMID 21732240]. To date, the end product of this pathway, nevadensin, has only been reported in a small number of Gunneridae species, such as in the Limnophila and Ocimum genuses [PMID 11281133], but, it may be found in additional plant species in the future. Regiospecific O-methylations as well as the hydroxylations at positions 6 and 8 of the A ring of nevadensin are distinctive features of this compound and several related compounds that may contribute to their lipophilicity. Given the phylogenetic dispersion of these compounds efforts are underway to determine if they are synthesized in the same manner in diverse species [PMID 23184958]. About This Pathway Flavone metabolism in basil appears to occur in complex manner. Nevadensin is formed via salvigenin, which is formed from apigenin in multiple routes, as described in salvigenin biosynthesis. Salvigenin is 8-hydroxylated by a Rieske-type oxygenase (G-124265) to 8-hydroxy-salvigenin [PMID 25139498]. Next 8-hydroxy-salvigenin is converted to nevadensin by O-methylation of position 8 of the A ring and O-demethylation at the 7 position of the same ring.The 7-O-demethylase involved in the production of nevadensin is a 2-oxoglutarate-dependent dioxygenase [PMID 25378691]. While a candidate for the gene encoding the methyltranferase has been identified, its activity was not verified experimentally because its substrates were not available at the time [PMID 23747095].

Steps:
1. salvigenin + dioxygen + a reduced ferredoxin [iron-sulfur] cluster + H+ => 8-hydroxy-salvigenin + H2O + an oxidized ferredoxin [iron-sulfur] cluster (EC 1.14.15; RXN-14657)
   no enzyme is linked to this step in the database
2. 8-hydroxy-salvigenin + 2-oxoglutarate + dioxygen => pilosin + formaldehyde + succinate + CO2 (EC 1.14.11; RXN-14656)
   enzyme: enzyme, encoded by AT1G78550, AT1G17010, AT4G25310, AT1G17020, AT4G25300
3. S-adenosyl-L-methionine + pilosin => H+ + S-adenosyl-L-homocysteine + nevadensin (EC 2.1.1; RXN-14635)
   no enzyme is linked to this step in the database
4. S-adenosyl-L-methionine + 8-hydroxy-salvigenin => H+ + S-adenosyl-L-homocysteine + gardenin B (EC 2.1.1; RXN-14639)
   no enzyme is linked to this step in the database
   follows step 1
5. gardenin B + 2-oxoglutarate + dioxygen => nevadensin + formaldehyde + succinate + CO2 (EC 1.14.11; RXN-14655)
   enzyme: enzyme, encoded by AT1G78550, AT1G17010, AT4G25310, AT1G17020, AT4G25300

Genes (5): AT1G78550, AT1G17010, AT4G25310, SRG1, AT4G25300
